# mod(mdg4) (modifier of mdg4)

Organism: Drosophila melanogaster
Source: DroID transcription factor to gene interactions

Targets from modENCODE-24-JAN-11 (2563):
CG32249, CG15414, AMPdeam, Pvf3, CG31441, CkIIbeta, CG4860, Cdc50, LanB2, CG7772, Polr1A, mRpL30, mRpL18, Blos3, epsilonCOP, Prosalpha2, CG14326, CG3909, LysRS, CG5281, pan, Eaf, Fancl, CG7889, Rad1,
Mi-2, pira, pdm2, Mp, obe, Nph, Gale, CG5065, CG10804, lin-28, CG42559, MFS10, JIL-1, RpL37-1, CtBP, FBgn0037636, Hrs, CG9240, CG4622, GstD1, aux, Herp, CG6330, CG17260, RpS13,
Polr1H, fra, Nhe3, CG32024, I-2, TrxT, Jon65Aii, Secp43, Spn43Aa, l(1)G0289, fs(1)N, CG14818, rho-6, Jra, dpr6, CG11790, Usp5, CG10914, kdn, CG9406, CG17658, CG33703, CG4476, dod, trn,
Nup44A, CG10466, RpS21, Mnr, CkIIalpha-i1, CG17816, VhaAC45, Caf1-180, Dpit47, Kdm2, ITP, Dtg, CG7656, MCU, CG10051, CG7058, CG3358, ppk12, RpL26, Pde11, Ncc69, CG11149, CG5674, CG13067, RpL37A,
RhoGAP71E, RpL7A, Nnf1b, dpr16, CG9095, Akt, CG31957, mip120, CCKLR-17D3, CG30380, Galphao, pio, CG10512, Pabp2, dj-1beta, Tace, CG14135, CG4970, CG34268, Atx2, kmr, Adk3, CG14990, B4, unk,
BG642312, FBgn0262511, APC10, CG33453, CG6282, Acn, CG6230, Prosap, CG33510, CG30289, tant, sktl, CG9951, Bub1, lncRNA:CR34044, CG7156, l(3)07882, CG14646, raw, Lrrk, cue, FBgn0013984, CG33090, CG2812, Sox102F,
snRNP-U1-70K, Drsl4, CG12986, mew, arr, squ, Dref, Cerk, pkaap, Srrm234, FBgn0050497, Galphai, tou, CG34280, CG4318, CG30103, CysRS, l(3)psg2, east, Lnk, CG13501, CG7509, BI-1, Lapsyn, Tpi,
lqf, EMC8-9, CG3038, boi, CG9663, Pino, TfIIS, Polr1C, CG31643, Hn, CG9328, Aos1, sei, osy, SecS, Egfrap, Tailor, CG14757, mfas, MSBP, CG11263, stc, Acsl, FBgn0028336, form3,
HisRS, eys, baf, CG6885, Jon66Cii, ArgRS-m, CG11109, CG6299, CG3862, Dim1, RpLP2, CG12054, BtbVII, bcd, wapl, slp2, CG30394, fz4, CG10257, larp, CG18343, nolo, CG3703, CG3097, Tsp47F,
CG14762, drongo, FBgn0261353, Pgant4, Cpr62Ba, CG11961, Trx2, CG13334, CG4866, Snx3, tsh, scny, Polr2I, Tfb5, gudu, rols, SelG, MED9, Ada1-2, CG9380, CG31388, Sfp24Ba, NFAT, gem, ng4,
CG18301, Gapdh2, chas, beat-IIIc, Alp12, mts, SP1173, CG32473, grh, CoRest, AGO2, CG8788, pr, Hmgs, sty, alpha-Spec, CG34041, Lnpk, su(Hw), CG34296, Cap-D2, CG34250, Tsp42Ee, Mtpalpha, CG2082,
Ttc1, CG14834, CG7460, exu, Galphaq, glo, CG2765, gcm2, FANCI, CG42637, rempA, CG31626, nkd, GatC, babo, CG13203, CG17778, CrebB, CG10332, Archease, Mmp2, mdy, CG13285, ppk24, fs(1)h,
ro, CG15515, kibra, CG14903, nrv2, lncRNA:CR13130, CG9500, TfIIEalpha, CG9961, CG11756, CG14483, CG17375, CG42450, EndoU, CG17010, Tsp42Ed, IA-2, salm, Fatp1, CG14042, CG6707, santa-maria, ClpX, Vm32E, CG13014,
PGRP-LD, CG17145, M6, NTPase, ND-ASHI, CG4942, CG4615, CG31637, CG11714, TRAM, Fkbp14, cu, sns, Rcd4, Prosalpha4T2, Dlip3, capu, nonA-l, CG8173, cnc, CG2736, Bacc, Smn, CG33178, Fit1,
CCHa1, Rgl, Mad1, Sarm, RpL23, CG2975, mthl14, CG10321, CG12991, 14-3-3epsilon, CG33768, ATPsynE, tup, Cyp301a1, Ssl1, tara, LeuRS-m, goe, mRpL27, Tsr1, CG42795, Irk3, vih, CG5641, Dyro,
TH1, CG7564, CG11906, pad, Cul1, CG9578, Bsg, Cwc25, Tak1, dpr2, Ptpmeg, CG18596, Prip, CG7227, FBgn0086899, CG7582, CG3301, Alms1a, Plp, CG17237, Octbeta3R, CG10098, CR31292, CG31224, Cln7,
CG3603, Gpdh1, Tk, CG30095, FBgn0031464, CG7655, Dpm1, CG13901, CG8661, CCT7, Cln3, PolG2, CG9485, 14-3-3zeta, Mst85C, asl, Drsl2, l(2)34Fd, z, FBgn0261014, Gr97a, dnc, bisc, Dd, CG6966,
CG32192, Gapvd1, MKP-4, scrib, CG7049, CG11426, Nep1, Tdh, CG5455, skl, CG8839, FBgn0000054, bero, CG9436, SdhC, lig, Dys, CG5382, CG15916, CG4716, Mfe2, spg, CG8087, sNPF, Hipk,
Cpes, lectin-37Da, Larp4B, CG17751, f, brun, Bin1, CG13928, Mst84Dd, CG14227, CG6293, AQP, CG31516, Dsp1, Aps, CG5001, CG4565, CG32196, eIF3i, mEFTu1, ppk8, CG32767, Mrm2, Dcps, RFeSP,
JMJD6, Alr, RpS15, FBgn0040237, ap, CTCF, Ptth, pros, mahj, BEAF-32, wnd, CG34299, eIF2Bepsilon, RhoGAP19D, CG4390, btn, Rtf1, Rcd2, Tep3, Gbeta5, tzn, Naa20B, CG18508, Ance-5, Pp2B-14D,
Psa, PIG-K, EDTP, CG1492, Oatp58Dc, ey, Pak, Fancm, CG15347, be, tws, CG42268, qkr58E-3, TTLL15, CG7824, Dscam1, Ppcdc, Acbp5, shop, G9a, CG4502, danr, Smg6, Targ2, lncRNA:CR32582,
CG4080, Rad60, wcy, Ald1, CG11617, RpS9, RpL17, Usp15-31, CG32235, Drat, shn, CanB, Acsx1R, p23, CG13192, CG13996, CG12920, CycE, Mipp2, Gnf1, gdl, Cdc14, CG9581, ref(2)P, CG18190,
Indy, Rhau, jing, promL, gig, Spec2, kirre, CG17343, CG12159, CG33770, CG4619, bib, Tsp42Er, comt, Acyp, Rpn13, Sbp2, CG5245, LanB1, sturkopf, Taldo, bam, CG32221, Stoml2, CG12974,
wus, CG13560, Daao1, mod(mdg4), Ranbp21, Spn28Db, CG9114, Rack1, SP555, hay, Prosbeta2, eIF4EHP, ChT, shg, Rab23, retm, Ufd1, CG3168, Actn, Orc4, AnxB9, Rrp4, CG12851, Keap1, CG15888,
PolI, CG3526, Septin1, CG11300, Con, Mctp, Rac2, Dlg5, U4-U6-60K, CG14324, CG17598, Axud1, pb, LysS, CG8620, Nup50, Hgsnat, mth, CG32436, CG17734, CG10543, CG2991, CG18731, Zw, CG4281,
Eogt, CG12112, FBgn0036660, NKAIN, CG7220, Khc-73, CG34457, CG13248, CG32313, hfp, mRpL16, Dci, CG3556, Mtp, Blos1, mei-P26, Taf1, Med, wac, Txl, sals, gish, Dgkepsilon, icln, CG8441,
bbx, Calx, RpS14a, Npc2b, Sgt1, CG32486, ps, CG10357, vg, tw, CG9784, Ulp1, CG10939, Art4, Nuak, dx, CG4511, lectin-24Db, lobo, CG34244, CG13605, Su(dx), hpo, kek4, PCNA2,
RyR, Not1, Taz, CG33307, Dscam2, tko, Dlic, Myt1, CG15126, FBgn0037010, CG32036, Pi3K68D, polo, CG11986, CG12828, Rh4, tx, ND-19, Fnta, qtc, ko, Pex1, CG9705, Inx2, CG15695,
Lap1, Wdr62, Argk1, Cep97, CG6574, Aldh, fu, PTP-ER, FBgn0015541, Nipsnap, Rab4, CG4995, CG7906, nAChRbeta2, CG8613, Pdcd4, CG42336, dia, Gnptab, serp, lbe, Vps50, robo3, Mic26-27, CG11854,
Rel, Pdk1, Rsbp15, CG4806, CG14877, OdsH, Rcc1, Uba1, FBgn0034496, CG10628, Spase12, inaF-B, CG13531, CG13101, CG1544, SF2, CG1896, Arl8, HDAC6, Su(Tpl), Hmr, vari, alphaKap4, lilli, nuf,
Coq5, CG12134, CG2224, Gr28b, CG32447, CG34265, CG17944, CG13339, Mst84Dc, Evi5, MED22, CG13170, SppL, RalGPS, su(r), Asap, CG12395, Xrcc2, OtopLa, Tspo, CG13051, bbc, FBgn0259234, CG12818, Abl,
CG2889, CR17024, CG32813, Nepl4, RanBPM, CSN3, FBgn0267912, bbg, BORCS7, CG32365, CG10035, ImpL2, r, Fic, Mgat2, Osi8, CG9902, FBgn0000497, CG31909, CG13002, CG33093, agt, Rab5, Vsp37A, CG5521,
ssx, EcR, Ptp10D, Fcp3C, pico, Polr2C, Atet, chic, CG5381, Fbxl7, CG6470, CG14085, FBgn0003732, Ocrl, DPCoAC, ASPP, RhoBTB, FBgn0029082, l(3)76BDm, Dg, FBgn0262735, Agps, dhd, Fatp3, Rsod,
nocte, l(2)37Cb, fzr2, CG10177, DCAF12, trv, CG14966, CG34462, cmpy, CG15824, CG12121, ALiX, CG10513, Npl4, CG10137, mtd, PEK, flfl, CG1239, Tpst, trc, Mgat4a, ICA69, Drep2, Pdp1,
Bgb, Glut1, Oseg5, GstD11, mRpL39, Edg78E, COX5B, Pgant7, ball, CG8149, Pli, CG1677, Inx5, CG15531, CG4553, CG30288, CG11200, cerv, nwk, Fbxl4, caps, CG14722, Unc-115a, Toll-7, Fmr1,
Tbc1d8-9, CheA29a, CG15358, CG34039, Eglp1, PyK, Vha55, etaTry, beg, DCTN3-p24, IFT52, CG15279, dUTPase, Aatf, CG10492, ck, CG5273, Rm62, FBgn0038220, Rab26, CG11044, heph, Aprt, dsx, CG6426,
CG31041, Rca1, HBS1, side-V, if, Vps28, Gtpx, CG31798, Mvl, tim, pygo, rod, eIF2beta, CG3788, SkpA, Egfr, AP-1gamma, st, Trissin, Wdr81, RpLP0-like, neb, mtSSB, Rdh1, CycB3,
CG8526, l(2)gl, CG4332, CG32269, CG1910, GNBP3, Pex16, kra, CG1943, CG5823, CG10209, EMC2B, Coq2, BTBD9, CG4293, CG34116, CG10646, Hel25E, mEFTs, CG3309, Lasp, lark, SiaT, CG11608, ND-B8,
CG31140, CG10185, SREBP, CG10366, toc, Cyt-c1, FBgn0033356, Sik3, CG17896, Sas10, CG4927, CG3698, Obp83g, pbl, Hsc70-5, mRpL53, aos, CG11099, CG7166, CG8306, aus, CG11030, CG3663, Pink1, MRP,
foxo, Fhos, CG6878, Inx3, CG5346, CG8870, Tsp42Eg, fipi, lolal, Ptpmeg2, puc, Rpt1, shtd, CG10898, CG3223, CG10026, CG13949, gdl-ORF39, CG2614, CG17752, FBgn0086901, for, Dus1, SF1, Hr39,
CG10254, Kr-h1, subdued, Atpalpha, c12.2, CG6927, mIF2, betaTub97EF, FBgn0035411, CG31038, Prtl99C, FBgn0035987, Dhc36C, Tsp97E, sgll, Oga, Acox3, dpr18, CG30094, Pka-C3, trr, GXIVsPLA2, CG33306, CG11596, CG7194,
CG13445, CG8675, dve, Hmt4-20, Jhbp4, CG6621, CG1640, Nup54, HnRNP-K, Dus4, Camp, ecd, Tom7, fax, fs(1)M3, Edem1, wgn, Gr64a, RhoGEF2, NUCB1, CG13907, CG5447, shot, Aldh-III, CG13982,
Lon, Gprk2, Cpr49Ab, CG31928, mthl2, Paris, odd, l(1)G0469, ND-B14.5B, Cpr67Fb, stx, nod, EloA, rib, CG17264, CG12253, slmb, CG16964, lncRNA:CR42862, CG15517, CG14710, usp, Tet, c11.1, CG32270,
Mob2, Rpn12, pst, CG8128, dgt1, GLS, cona, CG18418, Den1, CG3337, RfC38, Thor, FBgn0051713, to, Rcd-1, cher, fzr, Atg16, fz, CG11444, CG3735, Sbds, cos, Vav, CG2225,
Es2, CG31816, mid, uif, CG14852, CG17224, Ide, D2hgdh, r2d2, cwo, mwh, Vps13B, Rrp5, Gp150, RpL30, Mcm7, nudE, CG7492, mrva, CG32573, CG6928, DIP2, Pitslre, CG3726, Ote,
CG42239, DIP-iota, e(y)3, CG5793, Loxl1, Ccdc114, bon, RluA-1, CG13744, Mapmodulin, CG33627, cpb, CG9988, en, Pdha, CG32061, PpV, Tre1, Rala, tutl, CG14683, CG42788, FBgn0035416, wap, Taf6,
Muted, CG34347, yrt, eIF4G2, Dap160, ttk, CG32982, eIF4E7, Prp16, Agpat2, Tbc1d15-17, Sirup, melt, pum, CaBP1, blot, CG15036, ph-p, CG11563, CG6567, Lam, IntS8, rux, Pkn, CG33229,
PpD6, CG31960, Magi, bai, Pomp, Tmem131, Ufl1, CLIP-190, Targ3, Stat92E, CG33155, Polr1D, Myo61F, Nadk1a, Prp8, CG5500, CG32276, CAP, CG5886, CG14829, mRpL34, jigr1, ND-75, CG12084, Cpr47Ea,
Scr, Sur-8, jumu, DppIII, Leash, bchs, pain, CG15649, THADA, Apc, waw, Pmi, VhaPPA1-1, DopEcR, CG14853, CG32240, Atg8a, CG30286, MtnA, Lk6, fl(2)d, FBgn0029173, Ubr3, klg, CG30001,
frtz, FBgn0266375, Mettl2, Edg84A, CstF64, Dus3, eIF4A, sp3, RpL3, Nubp2, FBgn0032679, CG33509, mor, CG6429, modSP, Pif1, CG14400, Gli, eIF2Bdelta, Mvk, CG11454, CG7512, bun, Eaf6, FBgn0265434,
ato, gammaSnap2, Csp, Pop2, CG13215, cora, comm, CG3534, CG10126, CG17544, T48, p130CAS, CG1663, mys, Paip2, Clic, tok, sta, Atat, CG4022, Cp110, CG8838, Trm7-32, CG2310, S,
Pgm1, FER, CG10600, tn, CG6276, Dgp-1, Panx, rtet, CG14275, CG31279, Cap-G, RhoGEF64C, pyx, CG8197, ox, Reph, Oatp30B, tex, lectin-22C, Glyp, XRCC1, CG3719, galla-1, csw, Rtnl1,
IleRS-m, CG6788, CG33647, CG5767, CG17600, CG8366, CG10959, CG33111, ADD1, CG5043, oaf, Syt1, gammaCOP, SKIP, Eno, lncRNA:CR32835, verm, Rpt6R, pita, Z600, CG8814, Zip89B, PolE4, CG8043, step,
Rpp20, Obp56c, Cisd2, CG9171, slv, CG9643, CG7745, CG17107, Tsen34, Trf4-1, Afti, mesh, pk, asRNA:CR42254, Adck5, Axn, CG12576, CG15629, CG6195, CG11825, Dyrk3, par-1, Rbp9, Toll-6, dom,
CG10576, Ama, Polr1B, Ercc1, Spase22-23, Tim10, Sf3b5, CG7878, CG11815, kappaTry, Teh1, blw, CG13887, wake, CycT, Upf3, phtf, CG6583, Plc21C, FBgn0003887, CG31109, ovo, ATPsyngamma, Treh, CG11034,
cbt, pot, smog, CG1354, CG8369, Shmt, Pbp49, Glg1, CG8774, CG15865, CG11583, RYa-R, RpS23, Fbl6, FIG4, Reg-2, Pvr, kst, Grx1, ras, Coa8, Tsp42Eq, Delta, Brd8, CG15096,
CG5214, sfl, Jupiter, CG8927, Srp19, cib, Dhx15, Lrr47, Use1, Naa20A, CG2852, CG9467, CG9813, Oatp74D, Spindly, fusl, CG6421, Nrt, CG32812, CG14657, CG3294, Tbcc, Trc8, SMC1, CG13045,
sws, Sbf, CG6044, Pp2A-29B, CG12849, lncRNA:CR40172, EMC2A, C3G, mip130, CG7071, Su(z)2, CG10338, Ankle2, CG7341, CG10081, CG9628, P5cr-2, CG13630, CG2059, CG4957, CG14054, Ggamma30A, Pgant2, g, ATPsynepsilonL,
CG32440, Dph2, Tb, PH4alphaEFB, Lztr1, CG9135, grim, Idh3a, mad2, Nipped-A, emc, ebi, CG6000, nan, sgg, FBgn0033465, nsl1, CG30022, CG2993, SmD3, CG3902, slgA, Pngl, CRMP, Tctp,
mxc, FBgn0267727, CG13775, CG6277, Ssadh, tkv, svp, Wnk, Cbs, rg, tay, CG5819, CG10353, CG31274, Hsp68, CG3662, Tgi, mRpS17, l(1)10Bb, CG13806, CycG, Hsp22, Mitf, CG31809, CG15715,
CG2790, Kdm3, CG4238, ssp3, Blm, rictor, Top1, CG11837, IFT57, CheB93a, Drsl5, CG3638, l(2)k10201, CG12391, egl, VhaAC45RP, Ent2, CG6683, CG12025, MFS3, RpL13A, RpS7, Ttc19, CG1468, sra,
Cpr, Mkp3, Dhc64C, SelT, Pof, CG13784, Glys, ms(3)K81, Bruce, Dus2, CG14352, woc, Strn-Mlck, jar, fz3, Pur-alpha, Vha100-4, Mkp, Lac, Cpr47Ee, CycB, Best2, sun, CG32107, RpL22,
Nin, park, Damm, CG13454, Pi3K92E, sr, Cadps, ItgaPS5, Pez, CG12605, dock, Liprin-alpha, mute, Tl, Syx1A, Sap-r, FBgn0261606, Fili, CG33672, CG13894, CG32137, pzg, pAbp, PPP4R2r, LpR1,
CG2124, ORMDL, Trmt6, Wnt4, CG6012, Best1, Sce, GCS1, Atox1, piwi, Opa1, CG33099, CG11291, PNPase, BubR1, Dr, Tango9, Muc4B, CG30467, lace, sli, edl, Rbcn-3B, RpL32, Alg13,
Ehbp1, puml, ash1, wb, Pfas, CG8478, kay, CG3808, stai, CG43658, GATAd, CG10163, kis, Kcmf1, TTLL4A, CG32263, Lim3, Dph4, Tango14, Rrp40, CG31106, lectin-28C, ana3, CG5004, CG11658,
RpS29, Osi2, Hecw, raskol, CG15742, mtgo, CG9588, CG30428, CG9030, Rab14, beta4GalNAcTA, Nemp, brat, tow, Fer3, AP-2alpha, CG10694, PVRAP, frj, acs, ppk11, CG33626, mthl9, chico, Dad,
Klp98A, SerRS, CG7542, CG5446, Rai1, CG15930, polybromo, CG34345, CG32195, CG15594, Fancd2, FBgn0004009, SMSr, gammaSnap1, Ugt36F1, zfh1, Unc50, Rb97D, Galk, MED28, CG14625, CG15012, simj, CG30379, SP,
CG9609, CG13070, CG14860, Appl, Xbp1, Nup153, Vha68-1, RpS17, Sec15, CG7668, Oda, oc, GCS2alpha, CG9706, Dhdds, gro, dlg1, CG6659, CG33792, hth, pds5, FBgn0015324, UQCR-6.4, Pk34A, CG7879,
Fur1, ReepA, CG5721, dmt, alph, Alh, CG17959, CG9737, Itpr, Raf, Pde8, Ogg1, CG31075, bmm, spir, CG10943, His2Av, Gss2, pall, asun, path, Hacd2, pyd, CSN8, PNKP,
CG5068, CG2924, Pus1, CG13326, Nop60B, crok, AkhR, Regnase-1, CG43867, Nlp, Hs3st-B, Nup75, CCDC53, qm, Rab8, eIF4H1, CG15249, CG1271, stil, CG5180, Mvd, Kr, Mtch, Naa80, cv,
pon, Dab, PIG-A, mus312, igl, Nadk1b, Slh, CG11378, Dp1, PDZ-GEF, Pex14, CG30389, Socs36E, CG6345, Ire1, cno, CG7394, CG14609, Rab3GAP1, CG10602, CG13085, Lectin-galC1, CG30429, CG11594, CG3939,
CG32857, JMJD4, sip1, Vha100-2, Tpr2, Wwox, Fkbp59, CG11333, CG4042, bel, CG6891, CG14795, Xrp1, CG10418, CG14414, Tgs1, capt, CG42260, CG33465, CG13392, NijB, CG1607, Phae2, CG16717, l(3)mbn,
CG14186, klar, Prp3, Ubc6, Pc, twe, CG13575, CG8531, Trpml, srw, CG33474, CG3611, CG5989, sea, CG11334, viaf, X11L, slp1, robo2, CG17681, CG32695, CG8031, Npc2e, spi, Jasper,
CG14545, H15, CG6294, FBgn0260388, Tsp96F, Polr2E, Fsn, Obp8a, ACXD, CG30010, regucalcin, CG10494, sax, CG5835, CG13380, CG6465, CG8281, CG2964, Spn77Bb, Brf, nub, CG13310, Hacl, narya, pug,
Tdg, SmydA-8, CG42353, CG17977, LSm1, Sgsh, CG6497, Tango5, CG4714, Vml, Tm2, CG14882, Naam, Rho1, CG1927, CG15754, Men-b, nes, CG6592, roh, nAChRalpha6, whd, Ziz, Hsp60A, ATPCL,
Dscam3, Wsck, spin, jagn, CG9018, Cam, Ugt303B2, Reck, unc-119, dpr20, Rpn8, CG18428, CG1416, loco, CG13041, RpS4, CG14635, CG14893, krimp, RASSF8, Pkc53E, ATPsynC, E(Pc), FBgn0031781, CtsF,
fest, HLH4C, E2f1, Gycalpha99B, COX7AL, rgr, nonC, CG12896, cpa, FBgn0029899, CG13005, Elys, CG5388, Glos, Arp2, CG8728, opa, Ak6, CG33769, CG33281, Jon65Ai, Sar1, CG33775, CG6271, yata,
CG12236, CG6023, Nup214, CG31523, Exd2, Abp1, mnb, CG9399, CG3739, Srx, DCTN2-p50, Usp16-45, smg, gol, bocks, Cyt-b5, Cdc2rk, Vmat, Saysd1, Serinc, Pfdn5, ZnT86D, Ppt1, Adi1, CG34015,
pen-2, CG11456, wuho, CG10479, Frq1, CG8939, Nop17l, twz, Cka, spz6, MCPH1, Sid, CG33228, CG32795, Spt3, smid, Sfxn2, CG1648, Vps33B, Usp2, scf, CG11403, FBgn0261381, CG13912, SoxN,
Tig, Dad1, crp, CG34267, CG13893, ergic53, CG31612, Polr3F, CG2246, Rim2, Ccdc58, FBgn0263131, CG33080, Sfp24Bd, tacc, CkIalpha, Mical, corto, Lkb1, ACC, CG9098, CG18095, Rad51D, lawc, CG11983,
CG33774, Nup205, CdGAPr, Tap42, CG42560, Orcokinin, mRpL47, CG31917, Baldspot, clu, Pcd, pippin, Arf1, Nup58, CG42395, Chchd3, qin, Oat, CG13896, CG8172, CG30161, c12.1, Drsl3, otk, CG5087,
ome, Xport-A, CG12617, inaF-C, Chc, AGO1, Hsp67Bc, fwd, chn, mAChR-A, parvin, Syt12, dlt, Cpr78Cb, VhaAC39-2, UQCR-Q, GC, grp, IntS6, Ugt316A1, Pgant3, DJ-1alpha, hyd, PAN3, CG33771,
Dhpr, Scox, superdeath, CG3386, Sec63, ens, Fem-1, CG30026, ear, rt, okr, LysB, CG10344, mdlc, RpS28a, Vps4, wts, SMC2, l(2)37Cd, Fpps, CG7872, CG1486, Sgs3, Mrp4, CG32809,
Tmem18, CG3566, btsz, Obp56b, dib, FBgn0259700, CG13284, CG4066, CG3009, msi, FBgn0031821, RpS15Aa, Targ1, tank, pes, GstS1, CG8635, sd, Sec61alpha, Aldh7A1, Hsdl2, pths, Tdrd3, nero, Fer2LCH,
Gdap2, Creld, B-H2, Hexo2, CG14401, Ppa, fal, Synj, rtv, CG13086, CG6693, dbr, Tis11, Pits, dre4, CG6602, cic, sky, nxf4, inc, CG8272, CG4174, CG13430, Cpr67Fa2, Shrm,
Nt5b, CG7694, CG34276, Nup93-1, GstT3, asf1, CG9664, CG13177, Mpcp2, Su(var)3-3, DUBAI, cN-IIIB, Iswi, FBgn0026753, Art7, EndoB, Amph, bond, dysc, rdx, spoon, Prx6c, CG33203, FBgn0014002, Mat1,
CG7974, CG8435, Cdk4, muskelin, fiz, Eo, wdb, mRpL1, CG5569, Hcs, beat-IIa, Acox57D-p, CG13921, mahe, Plekhm1, IM18, Efa6, eag, Trl, trbd, Setx, Gga, CG1542, CG31974, FBgn0000409,
Trpm, kuz, homer, CG30089, CG14830, CSN6, ex, CG6073, Cdc37, CG15525, bi, BHD, Grx3, sut1, COX6B, enc, ari-1, FBgn0036125, CG18809, Atg1, CG33721, Sema2b, fru, Xpd, CG9541,
jvl, Tbca, CG9175, Drgx, CG7785, DAAM, CG3558, Tmep, dpr3, Pura, CG5532, CG14693, FBgn0036169, milt, CG14995, CG31036, CG34005, Rubicon, Ntf-2r, prom, CG2938, CG34033, Mcr, CG32262, CG7692,
jdp, alt, hppy, CG33679, Rme-8, FBgn0050118, CG13216, CG6094, RpS11, CG2519, TfIIA-S, Naa40, Cad96Ca, Pms2, dbe, CG1888, CG8312, Myo31DF, mRpL22, Wnt5, Act42A, Atac3, Gem3, CG42747, Diap1,
CG10171, Hml, FBgn0028665, Ist1, Pp1alpha-96A, HP1D3csd, sds22, htl, Sap30, Ufm1, Arglu1, CG42307, Zmynd8, slim, alc, velo, CG3356, GstT4, CG13810, N, Hs6st, gus, mura, Srlp, Larp7,
msb1l, CG13312, ec, dco, CG17271, FBgn0053199, Dp, mus301, Gs1, CenG1A, Mppe, Alp6, Aplip1, sordd1, CG12402, Dnah3, alphaTub84B, Ifrd1, gcm, COX5A, CG31688, nemy, CG13365, OXA1L, ari-2,
CG31710, PIG-F, not, PhKgamma, CG9986, CG15443, B-H1, CG13102, Trs31, CG2691, Mpcp1, Socs16D, moi, pod1, nopo, CG10527, Idh, CG11791, U2A, Acer, Gyc76C, qless, CG8414, CG9166, Rpt3,
FBgn0005630, CG34054, CG4935, btz, Tsp39D, otk2, Slik, rpr, Ugt36A1, RpS20, drl, Tmhs, FBgn0262742, Sqor, CG2493, CG5916, Nelf-A, CG13692, rho, CG4751, CG13937, nrv1, wech, CG12713, Hrb27C,
CG18808, Nmdmc, uzip, Ptp99A, zetaTry, CG42337, EMC10, Vha68-2, Elp2, CG4459, CG34007, wkd, Adck1, CG8861, Fer1HCH, mim, Syb, CG4456, CG5726, HP5, FBgn0025683, CG5149, Dis3, CG4627, mirr,
Opbp, Git, Ppox, CG4239, CG6059, MTF-1, CG2767, Cad74A, Set2, CG31076, CG4041, CG13308, Trm1, RfC4, CG11885, CG4911, CG5070, CG30050, dpr8, CPT2, klu, snz, DZIP1, CG4036, Cox17,
Prx6b, kuk, tmod, Orai, SERCA, Ae2, CG10916, eff, Pgd, eIF2Balpha, CG6933, MAGE, Ythdf, comm3, Top3beta, fdl, CG1360, beat-Ia, Pcyt1, Diedel, l(2)09851, bora, FBgn0039177, mib1, CG32700,
FBgn0037417, Zwilch, Idgf5, fry, Smyd5, Rtel1, CG4822, Shc, Lrch, CG18528, SNF4Agamma, CG7943, CG9992, Nplp3, RhoGAP54D, htk, Pax, FBgn0261613, Sin3A, CstF50, CG9921, MED6, dnt, nAChRalpha7, CG3430,
mRpL13, CG5274, HDAC3, mspo, Chro, Herc4, hebe, Hs2st, CkIIalpha-i3, CG11828, CG8176, scra, CG17349, CG12853, CG6340, CG3104, Daxx, rump, CG9117, Hsf, Jhbp10, CG34279, Mulk, Mondo, mbt,
CG6479, CG11052, CG1789, Obp99b, Sws1, CR31958, Acbp3, Bub3, RacGAP84C, Tim17b1, Jhbp6, CG15747, Argk2, Mgtor, Dyb, trx, Pph13, Mbs, mei-W68, CG10011, Sclp, CG6836, pxb, tei, CG31021,
Jon74E, mRpL32, CG8500, CG12895, CG6244, twi, RpL13, CG33932, CG8405, CG12224, CG7841, CG6051, CG34210, CG3732, Non1, Doa, Ing3, CG1998, CG14929, GstZ1, MED11, PGAP1, CG30271, CG14947, atl,
CG33269, mtm, CG32301, CtsL1, Cortactin, CG31776, CG10660, Ten-m, DptA, CG5139, Arms, CG10383, CG6845, Nost, PNUTS, Fdx2, CG42518, sut3, amd, galectin, Pldn, mub, Phae1, Fam92, CG34140,
mbl, CG10597, Snap24, Exn, rngo, wls, miple2, eco, CG34248, eater, Gr5a, CG3626, eEFSec
